Transcription factor: PPARA (peroxisome proliferator activated receptor alpha)
Species: Homo sapiens
Database: HTRIdb
Content: experimentally verified transcription factor binding to human genes, grouped by technique and paper

Chromatin Immunoprecipitation, PMID 19433068 (1):
APOA4

Electrophoretic Mobility Shift Assay, PMID 11981036 (1):
PPARA

Electrophoretic Mobility Shift Assay, PMID 15521013 (1):
CYP1A1
